Curated chemical-gene interactions, Comparative Toxicogenomics Database
Organism: Rattus norvegicus

The compound results in decreased activity of protein:
- Cat, Gsr (PMID 35437857)

Interactions in context:
- the compound inhibits the reaction [the compound results in decreased activity of CAT protein] (PMID 35437857)
- the compound inhibits the reaction [Benzo(a)pyrene results in increased expression of CEACAM20 protein] (PMID 35437857)
- the compound inhibits the reaction [Benzo(a)pyrene results in increased activity of CYP1A1 protein] (PMID 35437857)
- the compound inhibits the reaction [the compound results in decreased activity of GSR protein] (PMID 35437857)

Effects on cell and tissue processes:
- the compound inhibits the reaction [Benzo(a)pyrene results in increased alkaline phosphatase activity], in Serum (PMID 35437857)
- the compound inhibits the reaction [Benzo(a)pyrene results in increased cytochrome-b5 reductase activity, acting on NADH], in Lung, Microsomes (PMID 35437857)
- the compound inhibits the reaction [[Benzo(a)pyrene affects glutathione metabolic process] which results in decreased abundance of Glutathione], in Lung (PMID 35437857)
- the compound inhibits the reaction [Benzo(a)pyrene results in decreased glutathione peroxidase activity], in Lung (PMID 35437857)
- the compound inhibits the reaction [[Benzo(a)pyrene affects lipid catabolic process] which results in increased abundance of Malondialdehyde], in Lung (PMID 35437857)
- the compound inhibits the reaction [[Benzo(a)pyrene affects N-acetylneuraminate metabolic process] which results in increased abundance of N-Acetylneuraminic Acid], in Serum (PMID 35437857)
- the compound inhibits the reaction [Benzo(a)pyrene results in increased oxidoreductase activity, acting on paired donors, with incorporation or reduction of molecular oxygen, reduced flavin or flavoprotein as one donor, and incorporation of one atom of oxygen], in Lung, Microsomes (PMID 35437857)
- the compound inhibits the reaction [Benzo(a)pyrene results in increased protein oxidation], in Lung (PMID 35437857)
- the compound inhibits the reaction [[Benzo(a)pyrene affects reactive oxygen species metabolic process] which results in increased abundance of Reactive Oxygen Species], in Lung (PMID 35437857)
- the compound inhibits the reaction [Benzo(a)pyrene results in decreased superoxide dismutase activity], in Lung (PMID 35437857)

Compound: acetyl-11-ketoboswellic acid (MeSH C094432)
